hsa-miR-4508
Homo sapiens, miRTarBase

Content: experimentally tested microRNA to target interactions; genes are those of the organism named

Weak evidence from HITS-CLIP, PMID 19536157 (1):
ARHGAP40

Weak evidence from HITS-CLIP, PMID 23313552 (3):
- ADCY9 (adenylate cyclase 9)
- IGF1R (insulin like growth factor 1 receptor)
- ZNF426 (zinc finger protein 426)

Weak evidence from HITS-CLIP, PMID 23824327 (13):
- ASB6 (ankyrin repeat and SOCS box containing 6)
- CSTF1 (cleavage stimulation factor subunit 1)
- HOOK3 (hook microtubule tethering protein 3)
- IRAK3 (interleukin 1 receptor associated kinase 3)
- LEPROTL1 (leptin receptor overlapping transcript like 1)
- MACF1 (microtubule actin crosslinking factor 1)
- MED28 (mediator complex subunit 28)
- NKX2-3 (NK2 homeobox 3)
- PRX (periaxin)
- PTDSS2 (phosphatidylserine synthase 2)
- PTGIS (prostaglandin I2 synthase)
- TAF1 (TATA-box binding protein associated factor 1)
- YES1 (YES proto-oncogene 1, Src family tyrosine kinase)

Weak evidence from PAR-CLIP, PMID 20371350 (1):
PEX26

Weak evidence from PAR-CLIP, PMID 22012620 (1):
TRPV2

Weak evidence from PAR-CLIP, PMID 22100165 (1):
- RGS6 (regulator of G protein signaling 6)

Weak evidence from PAR-CLIP, PMID 23446348 (2):
SCAF4 TRIM59

Weak evidence from PAR-CLIP, PMID 23592263 (8):
TOR4A, LYPLA2, TMEM63C, STRN4, BARHL1, CERS1, VAV3, BRSK2

Weak evidence from PAR-CLIP, PMID 26701625 (9):
- NACC1 (nucleus accumbens associated 1)
- FBRS (fibrosin)
- AMH (anti-Mullerian hormone)
- ABL1 (ABL proto-oncogene 1, non-receptor tyrosine kinase)
- ARHGDIA (Rho GDP dissociation inhibitor alpha)
- CAPNS1 (calpain small subunit 1)
- REXO1 (RNA exonuclease 1 homolog)
- CAPN15 (calpain 15)
- U2AF2 (U2 small nuclear RNA auxiliary factor 2)

Weak evidence from PAR-CLIP, PMID 27292025 (1):
- ZRANB2 (zinc finger RANBP2-type containing 2)
